MNXR157596: Galactolipid galactosyltransferase(20:5(5Z,8Z,11Z,14Z,17Z)/16:1(9Z))

Reaction: 1,2-Diacyl-sn-glycerol(20:5(5Z,8Z,11Z,14Z,17Z)/16:4(6Z,9Z,12Z,15Z)) + Digalactosyl-diacylglycerol(20:5(5Z,8Z,11Z,14Z,17Z)/16:1(9Z)) = 1,2-Diacyl-3-O-galactosyl-sn-glycerol(20:5(5Z,8Z,11Z,14Z,17Z)/16:1(9Z)) + 1,2-Diacyl-3-O-galactosyl-sn-glycerol(20:5(5Z,8Z,11Z,14Z,17Z)/16:4(6Z,9Z,12Z,15Z))
Not balanced or not checked.
Compounds:
- 1,2-Diacyl-sn-glycerol(20:5(5Z,8Z,11Z,14Z,17Z)/16:4(6Z,9Z,12Z,15Z)) (MNXM1091567; biggM:12dgr205n3164n1)
- Digalactosyl-diacylglycerol(20:5(5Z,8Z,11Z,14Z,17Z)/16:1(9Z)) (MNXM1092845; biggM:dgdg205n31619Z)
- 1,2-Diacyl-3-O-galactosyl-sn-glycerol(20:5(5Z,8Z,11Z,14Z,17Z)/16:1(9Z)) (MNXM1093378; biggM:mgdg205n31619Z)
- 1,2-Diacyl-3-O-galactosyl-sn-glycerol(20:5(5Z,8Z,11Z,14Z,17Z)/16:4(6Z,9Z,12Z,15Z)) (MNXM1093381; biggM:mgdg205n3164n1)

The same reaction in each source database:
- BiGG GGGT_EPA_HDE_17_h (Galactolipid galactosyltransferase(20:5(5Z,8Z,11Z,14Z,17Z)/16:1(9Z))): Digalactosyl-diacylglycerol(20:5(5Z,8Z,11Z,14Z,17Z)/16:1(9Z)) + 1,2-Diacyl-sn-glycerol(20:5(5Z,8Z,11Z,14Z,17Z)/16:4(6Z,9Z,12Z,15Z)) = 1,2-Diacyl-3-O-galactosyl-sn-glycerol(20:5(5Z,8Z,11Z,14Z,17Z)/16:1(9Z)) + 1,2-Diacyl-3-O-galactosyl-sn-glycerol(20:5(5Z,8Z,11Z,14Z,17Z)/16:4(6Z,9Z,12Z,15Z))
